Caption: Diagrammatic illustration elaborating the underlying antioxidant and neuroprotective potential of carveol in a PTZ-induced epilepsy model.
Paper: Carveol Attenuates Seizure Severity and Neuroinflammation in Pentylenetetrazole-Kindled Epileptic Rats by Regulating the Nrf2 Signaling Pathway. Arooj Mohsin Alvi, et al. Oxid Med Cell Longev. 2021;2021:9966663. PMC8376446, F10
Pathway figure: Carveol Attenuates Seizure Severity and Neuroinflammation in Pentylenetetrazole-Kindled Epileptic Rats by Regulating the Nrf2 Signaling Pathway
